MNXR206721: reaction in the MetaNetX namespace

Reaction: 2 L-dehydroascorbic acid + 5,9,11-trihydroxyprosta-6E,14Z-dien-1-oate + H2O = 9,11-cycloperoxy-5-hydroperoxy-6E,14Z-eicosadienoate + 2 H(+) + 2 L-ascorbate
Mass and charge balanced.
Compounds:
- L-dehydroascorbic acid (MNXM1108062; chebi:27956), C6H6O6, charge 0, SMILES O=C1O[C@H]([C@@H](O)CO)C(=O)C1=O
- 5,9,11-trihydroxyprosta-6E,14Z-dien-1-oate (MNXM1560406; vmhM:CE5828), C20H33O5, charge -1, SMILES CCCCC/C=C\C[C@H]1C(O)CC(O)[C@@H]1C=CC(O)CCCC(=O)[O-]
- H2O (WATER; mnx:WATER), H2O, charge 0, SMILES [H]O[H]
- 9,11-cycloperoxy-5-hydroperoxy-6E,14Z-eicosadienoate (MNXM1560400; vmhM:CE5534), C20H31O6, charge -1, SMILES CCCCCC=CC[C@H]1C2CC(OO2)[C@@H]1C=C[C@@H](CCCC(=O)[O-])OO
- H(+) (MNXM1; mnx:PROTON), H, charge 1, SMILES [H+]
- L-ascorbate (MNXM727871; chebi:38290), C6H7O6, charge -1, SMILES O=C1O[C@H]([C@@H](O)CO)C([O-])=C1O

The same reaction in each source database:
- VMH RE3450C: 2 h + 2 L-ascorbate + 9,11-cycloperoxy-5-hydroperoxy-6E,14Z-eicosadienoate => Water + 2 dehydroascorbide(1-) + 5,9,11-trihydroxyprosta-6E,14Z-dien-1-oate
